MNXR198410: reaction in the MetaNetX namespace

Reaction: GDP + H(+) + XLFG-Xyloglucans = GDP-beta-L-fucose + Xyloglucans-Galactose-23
Mass and charge balanced.
Compounds:
- GDP (MNXM1103285; chebi:58189), C10H12N5O11P2, charge -3, SMILES NC1=NC2=C(N=CN2[C@@H]2O[C@H](COP(=O)([O-])OP(=O)([O-])[O-])[C@@H](O)[C@H]2O)C(=O)N1
- H(+) (MNXM1; mnx:PROTON), H, charge 1, SMILES [H+]
- XLFG-Xyloglucans (MNXM732719; seedM:cpd28347), C55H90O47*2, charge 0, SMILES [*]O[C@@H]1O[C@H](CO)[C@@H](O[C@@H]2O[C@H](CO[C@H]3OC[C@@H](O)[C@H](O)[C@H]3O[C@@H]3O[C@H](O)[C@H](O)[C@H](O)[C@H]3O[C@@H]3O[C@H](C)[C@H](O)[C@H](O)[C@H]3O)[C@@H](O[C@@H]3O[C@H](CO[C@H]4OC[C@@H](O)[C@H](O)[C@H]4O[C@@H]4O[C@H](O)[C@H](O)[C@H](O)[C@H]4O)[C@@H](O[C@@H]4O[C@H](CO[C@H]5OC[C@@H](O)[C@H](O)[C@H]5O)[C@@H](O[*])[C@H](O)[C@H]4O)[C@H](O)[C@H]3O)[C@H](O)[C@H]2O)[C@H](O)[C@H]1O
- GDP-beta-L-fucose (MNXM1364176; chebi:57273), C16H23N5O15P2, charge -2, SMILES C[C@@H]1O[C@H](OP(=O)([O-])OP(=O)([O-])OC[C@H]2O[C@@H](N3C=NC4=C3N=C(N)NC4=O)[C@H](O)[C@@H]2O)[C@@H](O)[C@H](O)[C@@H]1O
- Xyloglucans-Galactose-23 (MNXM741473; seedM:cpd28359), C49H80O43*2, charge 0, SMILES [*]O[C@@H]1O[C@H](CO)[C@@H](O[C@@H]2O[C@H](CO[C@H]3OC[C@@H](O)[C@H](O)[C@H]3O[C@@H]3O[C@H](O)[C@H](O)[C@H](O)[C@H]3O)[C@@H](O[C@@H]3O[C@H](CO[C@H]4OC[C@@H](O)[C@H](O)[C@H]4O[C@@H]4O[C@H](O)[C@H](O)[C@H](O)[C@H]4O)[C@@H](O[C@@H]4O[C@H](CO[C@H]5OC[C@@H](O)[C@H](O)[C@H]5O)[C@@H](O[*])[C@H](O)[C@H]4O)[C@H](O)[C@H]3O)[C@H](O)[C@H]2O)[C@H](O)[C@H]1O

The same reaction in each source database:
- ModelSEED rxn46346: GDP-beta-L-fucose + Xyloglucans-Galactose-23 = GDP + XLFG-Xyloglucans
